Il18r1 (MGI:MGI:105383)
Organism: Mus musculus
Type: Gene Ontology causal activity model

Annotated activities:
- Il18r1 has interleukin-18 receptor activity; part of positive regulation of non-canonical NF-kappaB signal transduction [mutant phenotype: PMID 10227969]
- Il18r1 has interleukin-18 receptor activity; occurs in monocyte; occurs in spleen [mutant phenotype: PMID 10227969]
- Il18r1 acts causally upstream of or within natural killer cell activation [mutant phenotype: PMID 10227969]
- Il18r1 acts causally upstream of or within T-helper 1 cell differentiation (results in acquisition of features of T-helper 1 cell) [mutant phenotype: PMID 10227969]
- Il18r1 acts causally upstream of or within positive regulation of type II interferon production [mutant phenotype: PMID 10227969]
- Il18r1 acts causally upstream of or within interleukin-18-mediated signaling pathway [mutant phenotype: PMID 10227969]